An enzyme class
Reactions measured:
- (+)-Bornyl-diphosphate <-> Geranyl diphosphate

EC 5.5.1.8, bornyl diphosphate synthase (SABIO-RK enzyme)
Other names: (+)-bornyl-diphosphate lyase (decyclizing); bornyl pyrophosphate synthase; bornyl pyrophosphate synthetase; (+)-bornylpyrophosphate cyclase; geranyl-diphosphate cyclase (ambiguous)
Class: Isomerases > Intramolecular lyases > Intramolecular lyases